MNXR134610: Copalyl-diphosphate diphosphate-lyase (cyclizing)

Reaction: diphosphate + abieta-7,13-diene = ent-copalyl diphosphate
Mass and charge balanced.
Compounds:
- diphosphate (MNXM11; chebi:33019), HO7P2, charge -3, SMILES [H]OP(=O)([O-])OP(=O)([O-])[O-]
- abieta-7,13-diene (MNXM1997; chebi:30232), C20H32, charge 0, SMILES CC(C)C1=CC2=CC[C@H]3C(C)(C)CCC[C@]3(C)[C@H]2CC1
- ent-copalyl diphosphate (MNXM720; chebi:58553), C20H33O7P2, charge -3, SMILES C=C1CC[C@@H]2C(C)(C)CCC[C@@]2(C)[C@@H]1CC/C(C)=C/COP(=O)([O-])OP(=O)([O-])[O-]
EC numbers: 4.2.3.18 (abieta-7,13-diene synthase)

The same reaction in each source database:
- ModelSEED rxn04175 (Copalyl-diphosphate diphosphate-lyase (cyclizing); (+)-copalyl-diphosphate diphosphate-lyase [cyclizing, (-)-abietadiene-forming]; R06301; abieta-7,13-diene synthase; abietadiene synthase; copalyl-diphosphate diphosphate-lyase (cyclizing)): Copalyl diphosphate = PPi + H+ + Abietadiene
